Pathway: galactose metabolism
Organism: Streptococcus pneumoniae serotype 19F (strain G54)

Class: Carbohydrate metabolism

Member: Galactose-1-phosphate uridylyltransferase, gene galT (SPG_1737), UniProt B5E1W4, EC 2.7.7.12
  alpha-D-galactose 1-phosphate + UDP-alpha-D-glucose = alpha-D-glucose 1-phosphate + UDP-alpha-D-galactose [RHEA:13989]
  Location: Cytoplasm
  Evidence for the pathway: by sequence model
